Pathway figure: Interaction scheme of Shh and activated Beta-catenin signaling
Paper: Sonic Hedgehog Acts as a Negative Regulator of β-Catenin Signaling in the Adult Tongue Epithelium. Fabian T. Schneider, et al. Am J Pathol. 2010 Jul;177(1):404-414. PMC2893682, F7
Possible Homo sapiens genes, matched automatically to the figure's text: SHH, SMO, CTNNB1, NOTCH2

Caption: Interaction scheme of Shh and activated β-catenin signaling. Schematic illustration of the hypothesized inhibition of β-catenin by canonical Shh signaling together with Jagged2-Notch2. Left side: If Shh binds to Ptch, it looses its inhibitory effect on SMO. This activates the Gli proteins for target gene translation (left side). The APC mutation in APCmin/+ leads to accumulation of cytosolic and nuclear β-catenin and leads to Wnt-specific target gene translation (middle). The activation of the Shh signaling is able to inhibit β-catenin downstream of the degradation complex. It is unknown whether this inhibition mechanism works through a novel pathway initiated by the receptor complex Ptch/SMO or takes place further downstream. Right side: JAG2 might be a second control mechanism for β-catenin via an unknown mechanism, as canonical Notch signaling is not required.
